# ETF
Type: complex
Organism: Homo sapiens
Identifier: SIGNOR-C463
Members: AMP, FAD(3-), ETFA, ETFB

Targets:
- ETF (complex) up-regulates the quantity of FADH2 (small molecule) by chemical modification. PMID 33450351
- ETF (complex) down-regulates the quantity of FAD (small molecule) by chemical modification. PMID 33450351